Condensin II
Signalling relations curated in SPIKE. Organism: Homo sapiens.

- Complex with members: SMC2, SMC4, NCAPG, NCAPD2, NCAPH
- Interacts with: MCPH1 (IP) [PMID 18718915]